Enzyme: KKQ8
Species: Saccharomyces cerevisiae
Database: iPTMnet
Note: the organism is that of the substrates

Substrates (phosphorylation sites) (1):
- SLK19 (Slk19p): Y293 (PhosphoGRID); PMID 21177495
